GIT2: innate immunity interactions
Curated in InnateDB. Organism: Homo sapiens.

- GIT2 physically associates with IKBKG (physical association). coimmunoprecipitation, epithelial cell, embryonic kidney cell line, PMID 21988832
- GIT2 physically associates with TNIP1 (physical association). coimmunoprecipitation, epithelial cell, embryonic kidney cell line, PMID 21988832
- GIT2 physically associates with TRAF1 (physical association). coimmunoprecipitation, epithelial cell, embryonic kidney cell line, PMID 21988832
- GIT2 physically associates with TSN (physical association). coimmunoprecipitation, epithelial cell, embryonic kidney cell line, PMID 21988832